2-deoxy-D-ribose 1-phosphate degradation in Streptococcus pneumoniae (strain ATCC 700669 / Spain 23F-1)

Class: Carbohydrate degradation

Sub-pathway: D-glyceraldehyde 3-phosphate and acetaldehyde from 2-deoxy-alpha-D-ribose 1-phosphate
Step 1 of 2: Phosphopentomutase, gene deoB (SPN23F07500), UniProt B8ZNH9, EC 5.4.2.7
  2-deoxy-alpha-D-ribose 1-phosphate = 2-deoxy-D-ribose 5-phosphate [RHEA:27658]
  alpha-D-ribose 1-phosphate = D-ribose 5-phosphate [RHEA:18793]
  Cofactors: Mn(2+)
  Location: Cytoplasm
  Evidence for the pathway: by sequence model
Step 2 of 2: Deoxyribose-phosphate aldolase, gene deoC (SPN23F07640), UniProt B8ZNP4, EC 4.1.2.4
  2-deoxy-D-ribose 5-phosphate = D-glyceraldehyde 3-phosphate + acetaldehyde [RHEA:12821]
  Location: Cytoplasm
  Function: Catalyzes a reversible aldol reaction between acetaldehyde and D-glyceraldehyde 3-phosphate to generate 2-deoxy-D-ribose 5-phosphate.
  Evidence for the pathway: by sequence model
